MNXR164896: alkylglycerophosphoethanolamine phosphodiesterase

Reaction: a 1-acyl-sn-glycero-3-phosphate (MNXM728506) + N-(5Z,8Z,11Z,14Z-eicosatetraenoyl)-ethanolamine (MNXM737355) = an N-arachidonoyl-2-lysophosphatidylethanolamine (MNXM743955) + H2O (WATER)
Not balanced or not checked.
Compounds:
- a 1-acyl-sn-glycero-3-phosphate (MNXM728506; chebi:57970), C4H6O7P*, charge -2, SMILES [*]C(=O)OC[C@@H](O)COP(=O)([O-])[O-]
- N-(5Z,8Z,11Z,14Z-eicosatetraenoyl)-ethanolamine (MNXM737355; chebi:2700), C22H37NO2, charge 0, SMILES CCCCC/C=C\C/C=C\C/C=C\C/C=C\CCCC(=O)NCCO
- an N-arachidonoyl-2-lysophosphatidylethanolamine (MNXM743955; metacycM:N-arachidonoyl-2-lyso-PE), C26H42NO8P*, charge -1, SMILES [*]C(=O)OC[C@@H](O)COP(=O)([O-])OCCNC(=O)CCC/C=C\C/C=C\C/C=C\C/C=C\CCCCC
- H2O (WATER; mnx:WATER), H2O, charge 0, SMILES [H]O[H]
EC numbers: 3.1.4.39 (alkylglycerophosphoethanolamine phosphodiesterase)

The same reaction in each source database:
- MetaCyc RXN-20547: an N-arachidonoyl-2-lysophosphatidylethanolamine + H2O => a 2-lysophosphatidate + anandamide + H+
